EC 3.4.17.25: glutathione-S-conjugate glycine hydrolase

Reaction catalysed:
- an S-substituted glutathione + H2O = S-substituted gamma-glutamyl-L-cysteine + glycine
Comments:
- The enzyme participates in a glutathione-mediated detoxification pathway found in plants, algae, fungi, and some bacteria.
- The enzymes from the plant Arabidopsis thaliana and the yeast Saccharomyces cerevisiae also catalyze the activity of EC 2.3.2.15.
Class: Hydrolases (EC 3.-.-.-) > Acting on peptide bonds (peptidases) (EC 3.4.-.-) > Metallocarboxypeptidases (EC 3.4.17.-)
Rhea reactions: an S-substituted glutathione + H2O = S-substituted gamma-glutamyl-L-cysteine + glycine (RHEA:60448)
